Organism: Saccharomyces cerevisiae S288C
Source: YHTP2008, clusters from affinity purification and mass spectrometry

Subunits:
1. SER3
2. SER33

Complex: High-throughput cluster 332